COL3A1 Signaling Pathway leads to modulation, Extracellular Matrix Composition
Key event relationship 3748, AOP-Wiki
Upstream event: COL3A1 Signaling Pathway
Downstream event: modulation, Extracellular Matrix Composition

Taxa (evidence): mammals (high)
Life stages: All life stages (high)
Sex: Unspecific (high)

Part of:
- Co-exposure to microplastics and cadmium leading to progression from NAFLD to liver tumorigenesis (AOP 638)

Description:
Collagen is a structural protein in the supramolecular structure of the extracellular matrix (ECM). The expression of COL3A1 is closely associated with the remodelling of the ECM [1]. Meanwhile, integrin receptors serve as the primary molecular link between cells and the ECM, mediating intercellular interactions [2]. Hepatic fibrosis is characterized by excessive deposition of ECM proteins [3]. Therefore, the pathological upregulation of COL3A1 structurally disrupts normal cell-matrix homeostasis via integrin-mediated signaling, directly driving the progressive and excessive deposition of the extracellular matrix.